KIZ (polo-like kinase 1 substrate 1)
Signalling relations curated in SPIKE. Organism: Homo sapiens.

Interacts with: KIZ [PMID 20360068]; KIZ [PMID 20360068]